GNPAT (Homo sapiens): relations recorded in Recon X
Pathway Commons derived these pairs by rule from the database's reactions. Any PMIDs belong to those reactions, and may not test the pair.

GNPAT catalyses a step that follows the step catalysed by ALDOB [PMID 805723, 2469152, 2649152, 2996495, 3355497, 5353106 and 15 more]; ALDOC [PMID 2996495, 3355497, 4982047, 6284103, 6298387, 6696436 and 7 more]; CFAP410 [PMID 340460, 2115809, 2923620, 3338458, 8401296, 8549872 and 6 more]; GPD1 [PMID 7772607, 9459311, 11385633]; GPD2 [PMID 8549872, 9459311, 11385633]; MARK1 [PMID 340460, 2115809, 2923620, 3338458, 8401296, 8549872 and 6 more]; PFKL [PMID 340460, 2115809, 2923620, 3338458, 8401296, 8549872 and 6 more]; PFKM [PMID 340460, 2115809, 2923620, 3338458, 8401296, 8549872 and 6 more]; PFKP [PMID 340460, 2115809, 2923620, 3338458, 8401296, 8549872 and 6 more]; PNPO [PMID 2198022, 4052378, 4084320, 6952783, 9459311, 10214945]; SLC27A4 [PMID 9, 2009, 9459311, 10518211, 12856180, 20086080].
GNPAT catalyses a step that precedes the step catalysed by AACS [PMID 7061490, 8186247, 9459311, 9536089, 10553003, 10843999 and 3 more]; ACAA1 [PMID 1679347, 3821403, 6766863, 7487879, 7649996, 7775433 and 34 more]; ACAT2 [PMID 9459311, 9536089, 15733928]; ACLY [PMID 1371749, 2295639, 8186247, 9459311, 9536089, 10553003 and 7 more]; ACOT12 [PMID 238571, 2901103, 9459311, 10843999, 14086739]; ACOT4 [PMID 9153233, 9459311, 10092594, 10578051, 10817395, 10944470 and 5 more]; ACOT6 [PMID 9153233, 9459311, 10092594, 10578051, 10817395, 10944470 and 5 more]; ACOT8 [PMID 1121274, 3746130, 6378901, 9153233, 9459311, 10092594 and 9 more]; ACOX1 [PMID 3821403, 7876265, 9459311, 9827430, 10709653, 11124748 and 9 more]; ACOX3 [PMID 1679347, 7487879, 8188243, 9459311, 11591435, 12814641 and 1 more]; ACP2 [PMID 3741411, 6884990, 9459311, 10884298, 12239217, 12543708 and 1 more]; ACP3 [PMID 3741411, 6884990, 9459311, 10884298, 12239217, 12543708 and 1 more]; ACP5 [PMID 3741411, 6884990, 9459311, 10884298, 12239217, 12543708 and 1 more]; ACP6 [PMID 3741411, 6884990, 9459311, 10884298, 12239217, 12543708 and 1 more]; ACSBG2 [PMID 8186247, 9459311, 9536089, 10553003, 10954726, 12975357 and 3 more]; ACSL1 [PMID 1531127, 8186247, 9459311, 9536089, 9784915, 10479480 and 9 more]; ACSL3 [PMID 1531127, 8186247, 9459311, 9536089, 9784915, 10479480 and 13 more]; ACSL4 [PMID 8186247, 9459311, 9784915, 10479480, 10553003, 10675551 and 8 more]; ACSL5 [PMID 1531127, 8186247, 9459311, 9784915, 10479480, 10548543 and 7 more]; ACSS2 [PMID 8186247, 9459311, 9536089, 10553003, 10843999, 12623130]; AGPS [PMID 8186247, 9459311, 9536089]; ALDH1A3 [PMID 6884990, 9459311, 12810727]; ALDH3A1 [PMID 6884990, 9459311, 9536089, 12810727]; ALDH3B1 [PMID 6884990, 9459311, 9536089, 12810727]; ALDH3B2 [PMID 6884990, 9459311, 9536089, 12810727].
GNPAT catalyses a step that precedes the step catalysed by ALDOB [PMID 1735445, 1988962, 2355017, 6361812, 7892212, 9459311]; ALDOC [PMID 1735445, 1988962, 2355017, 6361812, 7892212, 9459311]; ALPG [PMID 3741411, 6884990, 9459311, 10884298, 12239217, 12543708 and 1 more]; ALPI [PMID 3741411, 6884990, 9459311, 10884298, 12239217, 12543708 and 1 more]; ALPL [PMID 3741411, 6884990, 9459311, 10884298, 12239217, 12543708 and 1 more]; ALPP [PMID 3741411, 6884990, 9459311, 10884298, 12239217, 12543708 and 1 more]; BAAT [PMID 9153233, 9459311, 10092594, 10578051, 10817395, 10884298 and 7 more]; CHAT [PMID 9459311, 10861222]; CPT1A [PMID 44, 3955080, 7551818, 7977144, 8214594, 8491807 and 31 more]; CPT1B [PMID 44, 3955080, 7551818, 7977144, 8214594, 8491807 and 31 more]; CPT1C [PMID 44, 3955080, 7551818, 7977144, 8214594, 8491807 and 30 more]; CPT2 [PMID 44, 1528846, 3955080, 7551818, 7977144, 8214594 and 31 more]; CRAT [PMID 7654220, 7829107, 9459311, 15464416]; CROT [PMID 2005, 7829107, 9459311, 11356164, 15060085, 15464416 and 1 more]; EHHADH [PMID 1679347, 7487879, 8188243, 9459311, 11591435, 12814641 and 1 more]; ENPP1 [PMID 3741411, 6884990, 9459311, 10884298, 12239217, 12543708 and 1 more]; FASN [PMID 9459311, 11756679, 15507492]; GLYCTK [PMID 4561013, 9459311, 12815048]; GPD2 [PMID 1924964, 2009071, 2884217, 7341659, 9459311, 10843999]; HSD17B4 [PMID 1679347, 3821403, 7487879, 7876265, 8188243, 9459311 and 16 more]; IDH1 [PMID 1735445, 1988962, 2355017, 6361812, 7892212, 9459311]; IDH2 [PMID 1735445, 1988962, 2355017, 6361812, 7892212, 9459311]; LEFTY1 [PMID 438652, 6173037, 9459311, 10749848, 10884298, 15026425]; NUDT12 [PMID 3741411, 6884990, 9459311, 10884298, 12239217, 12543708 and 1 more]; PYCR1 [PMID 438652, 6173037, 9459311, 10749848, 10884298, 15026425].
GNPAT catalyses a step that precedes the step catalysed by PYCR2 [PMID 438652, 6173037, 9459311, 10749848, 10884298, 15026425]; PYCR3 [PMID 438652, 6173037, 9459311, 10749848, 10884298, 15026425]; SCP2 [PMID 1703300, 8186247, 8656081, 9245689, 9459311, 9536089 and 6 more]; SLC25A16 [PMID 8186247, 9459311, 10553003, 11158296, 14598172, 17242360 and 1 more]; SLC27A2 [PMID 8186247, 9459311, 9536089, 9784915, 10198260, 10215861 and 16 more]; SLC27A3 [PMID 9459311, 16357361, 16868315, 17495600, 17901542]; SLC27A4 [PMID 9, 2009, 9459311, 9536089, 10518211, 12856180 and 6 more]; SLC27A5 [PMID 8186247, 9459311, 9536089, 10479480, 10553003, 10749848 and 5 more]; SLC27A6 [PMID 9459311, 16357361, 16868315, 17495600, 17901542]; TUBA8 [PMID 3821403, 7876265, 9459311, 9827430, 10709653, 11124748 and 10 more].
GNPAT controls consumption of glycerone phosphate(2-) [PMID 8186247, 9459311, 9536089, 10215861, 10553003, 11237722].
GNPAT controls production of acylglycerone phosphate [PMID 9459311]; coenzyme A(4-) [PMID 8186247, 9459311, 9536089, 10215861, 10553003, 11237722].